Reaction: Gm2A + Ganglioside GM2 (homo sapiens) = Gm2A:Gm2-Ganglioside
Not balanced or not checked.
Compounds:
- Gm2A (MNXM1092273; biggM:M02012)
- Ganglioside GM2 (homo sapiens) (MNXM1103862; biggM:gm2_hs), C50H85N3O26*, charge -1, SMILES [*]C(=O)N[C@@H](CO[C@@H]1O[C@H](CO)[C@@H](O[C@@H]2O[C@H](CO)[C@H](O[C@@H]3O[C@H](CO)[C@H](O)[C@H](O)[C@H]3NC(C)=O)[C@H](O[C@]3(C(=O)[O-])C[C@H](O)[C@@H](NC(C)=O)[C@H]([C@H](O)[C@H](O)CO)O3)[C@H]2O)[C@H](O)[C@H]1O)[C@H](O)/C=C/CCCCCCCCCCCCC
- Gm2A:Gm2-Ganglioside (MNXM1092274; biggM:M02013)

The same reaction in each source database:
- BiGG: Gm2A:Gm2-Ganglioside = Ganglioside GM2 (homo sapiens) + Gm2A

Names: HMR 0835

Source identifiers: BiGG HMR_0835
MetaNetX MNXR158381
